CDC27 (Homo sapiens): relations recorded in Comparative Toxicogenomics Database
Gene-to-gene relations here were derived automatically, often by joining two papers through a shared chemical. They need not mean that one gene acts on the other.

CDC27 changes the state of CDC20 [PMID 20054826].
CDC27 has its expression controlled by NOG [PMID 27188386].
CDC27 has its state changed by GCLC [PMID 18556457, 20054826]; SLC39A8 [PMID 18556457, 20054826]; SP1 [PMID 18556457, 20054826].
CDC27 is affected by (-)-epigallocatechin 3-gallate [PMID 22079256]; Aflatoxin B2 alpha [PMID 30157460]; Arsenic Trioxide [PMID 19781537]; CGP 52608 [PMID 28238834]; Copper [PMID 30911355]; Enterolactone [PMID 19167446]; FR900359 [PMID 37730182]; N-methyl-4-phenylpyridinium; Resveratrol [PMID 15767336, 18089832, 19167446, 23557933, 25505154]; SB-202190 [PMID 20054826]; U0126 [PMID 12710931]; Vitamin E [PMID 19244175]; aflatoxin B1 [PMID 27153756]; all-trans-retinoic acid [PMID 21934132]; aristolochic acid A [PMID 33212167]; atrazine [PMID 22378314, 25929836]; benzo[a]pyrene diol epoxide I [PMID 20018196]; benzo[e]pyrene [PMID 30157460]; cadmium dichloride [PMID 20054826]; caffeine [PMID 35688186]; chelator [PMID 30911355]; coumarin [PMID 35688186]; coumestrol [PMID 19167446]; cyclosporin A [PMID 20106945, 25562108]; dorsomorphin [PMID 27188386].
CDC27 is affected by doxorubicin [PMID 29803840]; formaldehyde [PMID 23649840]; geldanamycin [PMID 26705709]; ivermectin [PMID 32959892]; lead(0) [PMID 28903495]; methapyrilene [PMID 30157460]; methyl methanesulfonate [PMID 23649840]; motexafin gadolinium [PMID 16357179]; paclitaxel [PMID 19781537]; paracetamol [PMID 22230336]; perfluorooctanoic acid [PMID 26879310]; phenobarbital [PMID 19159669]; potassium chromate [PMID 22079256]; potassium dichromate [PMID 23718831]; quercetin [PMID 21632981]; sodium arsenite [PMID 18501396, 33939924]; tert-butyl hydroperoxide [PMID 15336504]; thimerosal [PMID 27188386]; trichostatin A [PMID 24935251, 26272509, 27188386]; valproic acid [PMID 21427059, 23179753, 28001369]; vorinostat [PMID 27188386]; zinc acetate [PMID 16357179].
CDC27 is in a complex with CAPRIN1; CDC20; MAD2L1; RORA.